MNXR114246: alpha-D-sedoheptulopyranose-7-phosphate phosphate-lyase (cyclizing, 2-epi-5-epi-valiolone-forming)

Reaction: alpha-D-sedoheptulopyranose 7-phosphate = 2 H(+) + 2-epi-5-epi-valiolone + phosphate
Mass and charge balanced.
Compounds:
- alpha-D-sedoheptulopyranose 7-phosphate (MNXM163731; chebi:133983), C7H15O10P, charge 0, SMILES O=P(O)(O)OC[C@H]1O[C@@](O)(CO)[C@@H](O)[C@H](O)[C@@H]1O
- H(+) (MNXM1; mnx:PROTON), H, charge 1, SMILES [H+]
- 2-epi-5-epi-valiolone (MNXM9820; chebi:84187), C7H12O6, charge 0, SMILES O=C1C[C@@](O)(CO)[C@@H](O)[C@H](O)[C@@H]1O
- phosphate (MNXM9; chebi:43474), HO4P, charge -2, SMILES [H]OP(=O)([O-])[O-]
EC numbers: 4.2.3.152 (2-epi-5-epi-valiolone synthase)

The same reaction in each source database:
- KEGG R10937 (alpha-D-sedoheptulopyranose-7-phosphate phosphate-lyase (cyclizing, 2-epi-5-epi-valiolone-forming)): alpha-D-Sedoheptulopyranose 7-phosphate <=> 2-epi-5-epi-Valiolone + Orthophosphate
- MetaCyc RXN-9140: alpha-D-sedoheptulopyranose 7-phosphate => 2-epi-5-epi-valiolone + phosphate
- ModelSEED rxn48535: alpha-D-sedoheptulopyranose 7-phosphate = Phosphate + 2-epi-5-epi-valiolone
